Volatile Organic Compounds
Danio rerio, Comparative Toxicogenomics Database, MeSH D055549

Effects on cell and tissue processes:
- Volatile Organic Compounds affects hatching behavior, in Zygote, Embryo, Nonmammalian (PMID 38070821)
